an sn-glycerol 3-phosphate (Homo sapiens): relations recorded in HumanCyc
These relations were computed from reaction records, so a cited paper may support only one of the underlying steps.

an sn-glycerol 3-phosphate is used to produce alcohol; sn-glycerol 3-phosphate(2-).